Schematic diagrams showing signalling between retinal neurons and how interactions between cannabinoid and dopamine receptors increase the day/night difference in rod-cone gap junction coupling
Interactions of cone cannabinoid CB1 and dopamine D4 receptors increase day/night difference in rod-cone gap junction coupling in goldfish retina. Jiexin Cao, et al. J Physiol. ;599(17):4085-4100. PMC8882046, F1

A, chemical signalling between cone and cone horizontal cell (cHC) and electrical signalling between cone and rod are shown. Cones release the transmitter glutamate (Glu) to signal cHCs. In addition, cones and rods can electrically signal each other via rod-cone gap junctions, which are open at night in the dark and closed in the day in the dark and in the light. Both rods and cones express dopamine D4 receptors (D4Rs) and cannabinoid CB1 receptors (CB1Rs) although this is illustrated just for cones. Note also that we refer to ‘cone D4Rs’ and ‘cone CB1Rs’ throughout this paper as a shorthand for both rods and cones. B, schematic shows that endogenous activation of cone CB1Rs increases cAMP/PKA and rod-cone coupling via a Gs signal (shown in red) at night when cone D4Rs are not activated, but decreases cAMP/PKA and rod-cone coupling via a Gi/o protein signal (shown in red) in the day due to activation of cone D4Rs. Previous work has shown that a circadian clock in the retina decreases the release of dopamine from dopaminergic amacrine cells (not shown) sufficiently at night so that D4Rs on photoreceptor cells are not activated. In contrast, the retinal clock increases dopamine release in the day, resulting in volume diffusion of dopamine throughout the retina and activation of D4Rs on rods and cones. This decreases intracellular cAMP and PKA activity levels in photoreceptors, which lowers the conductance of rod-cone gap junctions so that rod input to cones is reduced. The diagram also shows a cannabinoid pathway that is parallel to and dependent on the dopamine system. [Colour figure can be viewed at wileyonlinelibrary.com]
